Isopentenyl diphosphate biosynthesis via DXP pathway in Wolbachia sp. subsp. Brugia malayi (strain TRS)

Class: Isoprenoid biosynthesis

Sub-pathway: isopentenyl diphosphate from 1-deoxy-D-xylulose 5-phosphate
Step 1 of 6: 1-deoxy-D-xylulose 5-phosphate reductoisomerase, gene dxr (Wbm0179), UniProt Q5GTA4, EC 1.1.1.267
  1-deoxy-D-xylulose 5-phosphate + NADPH + H(+) => 2-C-methyl-D-erythritol 4-phosphate + NADP(+) [RHEA:13717]
  Cofactors: Mg(2+), Mn(2+)
  Evidence for the pathway: by sequence model
Step 2 of 6: Bifunctional enzyme IspD/IspF, gene ispDF (Wbm0409), UniProt Q5GSM7, EC 2.7.7.60, 4.6.1.12
  2-C-methyl-D-erythritol 4-phosphate + CTP + H(+) = 4-CDP-2-C-methyl-D-erythritol + diphosphate [RHEA:13429]
  4-CDP-2-C-methyl-D-erythritol 2-phosphate = 2-C-methyl-D-erythritol 2,4-cyclic diphosphate + CMP [RHEA:23864]
  Cofactors: a divalent metal cation
  Evidence for the pathway: by sequence model
Step 3 of 6: 4-diphosphocytidyl-2-C-methyl-D-erythritol kinase, gene ispE (Wbm0173), UniProt Q5GTB0, EC 2.7.1.148
  4-CDP-2-C-methyl-D-erythritol + ATP = 4-CDP-2-C-methyl-D-erythritol 2-phosphate + ADP + H(+) [RHEA:18437]
  Function: Catalyzes the phosphorylation of the position 2 hydroxy group of 4-diphosphocytidyl-2C-methyl-D-erythritol.
  Evidence for the pathway: by sequence model
Step 4 of 6: Bifunctional enzyme IspD/IspF, gene ispDF (Wbm0409), UniProt Q5GSM7, EC 2.7.7.60, 4.6.1.12
  2-C-methyl-D-erythritol 4-phosphate + CTP + H(+) = 4-CDP-2-C-methyl-D-erythritol + diphosphate [RHEA:13429]
  4-CDP-2-C-methyl-D-erythritol 2-phosphate = 2-C-methyl-D-erythritol 2,4-cyclic diphosphate + CMP [RHEA:23864]
  Cofactors: a divalent metal cation
  Function: Bifunctional enzyme that catalyzes the formation of 4-diphosphocytidyl-2-C-methyl-D-erythritol from CTP and 2-C-methyl-D-erythritol 4-phosphate (MEP) (IspD), and catalyzes the conversion of 4-diphosphocytidyl-2-C-methyl-D-erythritol 2-phosphate (CDP-ME2P) to 2-C-methyl-D-erythritol 2,4-cyclodiphosphate (ME-CPP) with a corresponding release of cytidine 5-monophosphate (CMP) (IspF).
  Evidence for the pathway: by sequence model
Step 5 of 6: 4-hydroxy-3-methylbut-2-en-1-yl diphosphate synthase (flavodoxin), gene ispG (Wbm0782), UniProt Q5GRK4, EC 1.17.7.3
  (2E)-4-hydroxy-3-methylbut-2-enyl diphosphate + oxidized [flavodoxin] + H2O + 2 H(+) = 2-C-methyl-D-erythritol 2,4-cyclic diphosphate + reduced [flavodoxin] [RHEA:43604]
  Cofactors: [4Fe-4S] cluster
  Evidence for the pathway: by sequence model
Step 6 of 6: 4-hydroxy-3-methylbut-2-enyl diphosphate reductase, gene ispH (Wbm0046), UniProt Q5GTN6, EC 1.17.7.4
  isopentenyl diphosphate + 2 oxidized [2Fe-2S]-[ferredoxin] + H2O = (2E)-4-hydroxy-3-methylbut-2-enyl diphosphate + 2 reduced [2Fe-2S]-[ferredoxin] + 2 H(+) [RHEA:24488]
  dimethylallyl diphosphate + 2 oxidized [2Fe-2S]-[ferredoxin] + H2O = (2E)-4-hydroxy-3-methylbut-2-enyl diphosphate + 2 reduced [2Fe-2S]-[ferredoxin] + 2 H(+) [RHEA:24825]
  Cofactors: [4Fe-4S] cluster
  Function: Catalyzes the conversion of 1-hydroxy-2-methyl-2-(E)-butenyl 4-diphosphate (HMBPP) into a mixture of isopentenyl diphosphate (IPP) and dimethylallyl diphosphate (DMAPP). Acts in the terminal step of the DOXP/MEP pathway for isoprenoid precursor biosynthesis.
  Evidence for the pathway: by sequence model
